SMARCAD1: innate immunity interactions
Curated in InnateDB. Organism: Homo sapiens.

ZNF562 interacts with SMARCAD1 (physical association). anti tag coimmunoprecipitation, epithelial cell, embryonic kidney cell line, PMID 26186194